Type: synthetic organic

Targets:
1. protein kinase C alpha (inhibitor, inhibition; pIC50 7.7; bovine; PMID 1874734)
2. protein kinase C beta (inhibitor, inhibition; pIC50 7.8; bovine; PMID 1874734)
3. protein kinase C gamma (inhibitor, inhibition; pIC50 7.7; bovine; PMID 1874734)

Ligand: GF109203X